Regulation of poly-ADP-ribosyltransferase activity of Parp1 by Macroh2a1 (Mouse)
GO-CAM causal activity model. Organism: Mus musculus.
Gene products: Macroh2a1, Parp1

Activities:
1. ADP-D-ribose modification-dependent protein binding, enabled by Macroh2a1 [direct assay: PMID 28991266]
   input: Parp1 [PMID 28991266]
   occurs in: nucleus [PMID 28991266]
   part of: regulation of NAD metabolic process (part of regulation of oxidative phosphorylation) [PMID 28991266]
   directly negatively regulates (-) step 2 (Parp1 NAD+ poly-ADP-ribosyltransferase activity) [direct assay: PMID 28991266]

2. NAD+ poly-ADP-ribosyltransferase activity, enabled by Parp1 [direct assay: PMID 28991266]
   occurs in: nucleus [PMID 28991266]
   part of: protein poly-ADP-ribosylation [PMID 28991266]